Pathway: NAD(+) biosynthesis
Organism: Helicobacter pylori (strain Shi470)

Class: Cofactor biosynthesis

Sub-pathway: NAD(+) from deamido-NAD(+) (ammonia route)
Step 1 of 1: NH(3)-dependent NAD(+) synthetase, gene nadE (HPSH_01710), UniProt B2USG0, EC 6.3.1.5
  deamido-NAD(+) + NH4(+) + ATP = AMP + diphosphate + NAD(+) + H(+) [RHEA:21188]
  Function: Catalyzes the ATP-dependent amidation of deamido-NAD to form NAD. Uses ammonia as a nitrogen source.
  Evidence for the pathway: by sequence model
